# nucleoside-2',3'-cyclic-phosphate 2'-nucleotidohydrolase
KEGG reaction R03422

Equation:
2',3'-Cyclic nucleotide + H2O <=> Nucleoside 2'-phosphate

Compounds:
* H2O (C00001, H2O)
* 2',3'-Cyclic nucleotide (C01240, C5H8O6PR)
* Nucleoside 2'-phosphate (C03418, C5H10O7PR)

Substrate-product pairs:
* 2',3'-Cyclic nucleotide / Nucleoside 2'-phosphate (RC00296)

Enzymes:
* 2',3'-cyclic-nucleotide 3'-phosphodiesterase (EC 3.1.4.37)

Cross-references:
* RHEA: 14492
